Transcription factor: Zscan10 (zinc finger and SCAN domain containing 10)
Species: Mus musculus
Database: TRRUST v2
Content: regulatory links found by sentence-based text mining and checked by hand

Activated targets (2):
- Pou5f1 (POU domain, class 5, transcription factor 1): PMID 17628018, 19740739
- Nanog (Nanog homeobox): PMID 17628018
